GTF2H3: pathway-derived functional interactions
Reactome functional interaction network. Organism: Homo sapiens.

- GTF2H3 acts on [catalysis, same complex, shared input] GTF2A1, GTF2A2, GTF2B, GTF2E1, GTF2E2, RPS27A, TAF1, TAF10, TAF11, TAF12, TAF13, TAF15, TAF1L, TAF2, TAF3, TAF4, TAF4B, TAF5, TAF6, TAF7, TAF9, TAF9B, TBP, UBA52, UBB, UBC.
- GTF2H3 acts on and is acted on by [catalysis, same complex, shared input] CCNH, CDK7, ERCC2, ERCC3, GTF2F1, GTF2F2, GTF2H1, GTF2H2, GTF2H4, GTF2H5, MNAT1, POLR2A, POLR2B, POLR2C, POLR2D, POLR2E, POLR2F, POLR2G, POLR2H, POLR2I, POLR2J, POLR2K, POLR2L.
- GTF2H3 is acted on by [activation, same complex, shared input] ELL.
- GTF2H3 is acted on by [activation] CBX3, H3-3A, H3C1, H3C15, H4C1.
- GTF2H3 is acted on by [catalysis, same complex, shared input] CTDP1.
- GTF2H3 is acted on by [catalysis] LIG1, LIG3, RNF111, XRCC1.
- GTF2H3 is acted on by [expression control] ATF3, ELF1, GABPA, NR3C1.
- GTF2H3 is functionally linked, without direction, to [same complex, shared input] AFF4, AQR, CAVIN1, CCNK, CCNT1, CCNT2, CDC73, CDK12, CDK9, CETN2, CHD1L, CTR9, CUL4A, CUL4B, DDB1, DDB2, EAF1, EAF2, ELOA, ELOA2, ELOB, ELOC, ERCC1, ERCC4, ERCC5, ERCC6, ERCC8, ISY1, IWS1, LEO1, MLLT1, MLLT3, NELFA, NELFB, NELFCD, NELFE, PAF1, PARP1, PCNA, POLD1, POLD2, POLD3, POLD4, POLK, POLR1A, POLR1B, POLR1C, POLR1D, POLR1E, POLR1F, POLR1G, POLR1H, PPIE, PRPF19, RAD23B, RBX1, RFC1, RFC2, RFC3, RFC4, RFC5, RNGTT, RNMT, RPA1, RPA2, RPA3, RRN3, RTF1, SKIC8, SSRP1, SUPT16H, SUPT4H1, SUPT5H, SUPT6H, TAF1A, TAF1B, TAF1C, TAF1D, TCEA1, TTF1, UBTF, USP7, UVSSA, XAB2, XPA, XPC, ZNF830.
- GTF2H3 is functionally linked, without direction, to [same complex] SUMO1, SUMO2, SUMO3.
- GTF2H3 is functionally linked, without direction, to [shared input] COPS2, COPS3, COPS4, COPS5, COPS6, COPS7A, COPS7B, COPS8, GPS1, NCBP1, NCBP2, UBE2N, UBE2V2.